Candidate Homo sapiens genes, from OCR of the figure and alias matching: XK, NLRP1, EPHB2, MAPK1, MAPK3, BCL2, MAPK8, MAPK9, MAPK10, AKT1, AKT2, AKT3, PARP1, COL11A2, PARP2, PARP3, PARP4, PARP6, PARP8, PARP9, PARP10, PARP11, PARP12, PARP14, PARP15, PARP16, TNKS, TNKS2, TIPARP, BAX, CASP1, CASP2, CASP4, CASP5, CASP6, CASP8, CASP9, CASP10, CASP12, CASP14, CASP3, CASP7

Caption: Systematic mechanisms for the apoptotic effect of AMK. AMK induces various ROS and mitochondria-dependent protein expressions, and these proteins induce apoptosis and regulate cell proliferation and migration of AGS cells by activating the ROS and intrinsic mitochondrial pathway. AMK: Atractylodes macrocephala Koidz; ROS, reactive oxygen species; BCl-2, B-cell lymphoma-2; Bax, Bcl-2-associated X protein; NAC, N-acetylcysteine; PARP, poly ADP-ribose polymerase; BCL-xL, B-cell lymphoma-extra large; ERK, extracellular signal-regulated kinase; JNK, c-Jun N-terminal kinase; AKT, Serine/Threonine protein kinase.
Paper: Exploring the Therapeutic Effects of Atractylodes macrocephala Koidz against Human Gastric Cancer. Na-Ri Choi, et al. Nutrients. 2024 Apr;16(7):965. PMC11013299, F12
Pathway figure: Exploring the Therapeutic Effects of Atractylodes macrocephala Koidz against Human Gastric Cancer
